Spermidine export protein mdtJ (mdtJ, b1600, UniProt P69212)

Organism: Escherichia coli K-12 MG1655
Location: Cell inner membrane; Multi-pass membrane protein
General function: Involved in spermidine transmembrane transporter activity
Specific function: Catalyzes the excretion of spermidine. Can also confer resistance to deoxycholate and SDS

Metabolites
Hydrogen ion; Spermidine

Gene Ontology
Component: cell part; integral to membrane; intrinsic to membrane; membrane part

References
PMID 9097039, PMID 9278503, PMID 15919996, PMID 16738553, PMID 18039771, PMID 11566977